RHEA:30951: alpha-eudesmol synthase

Enzyme classification: EC 4.2.3.85, alpha-eudesmol synthase
Equation: (2E,6E)-farnesyl diphosphate + H2O = alpha-eudesmol + diphosphate
Left side:
- (2E,6E)-farnesyl diphosphate [2-trans,6-trans-farnesyl diphosphate(3−)]: CHEBI:175763; formula C15H25O7P2, charge -3; SMILES CC(C)=CCC/C(C)=C/CC/C(C)=C/COP(=O)([O-])OP(=O)([O-])[O-]
- H2O [water]: CHEBI:15377; formula H2O, charge 0; SMILES O
Right side:
- alpha-eudesmol [α-eudesmol]: CHEBI:10278; formula C15H26O, charge 0; SMILES CC1=CCC[C@]2(C)CC[C@@H](C(C)(C)O)C[C@@H]12
- diphosphate [diphosphate(3−)]: CHEBI:33019; formula HO7P2, charge -3; SMILES O=P([O-])([O-])OP(=O)([O-])O
Reaction SMILES (left to right): CC(C)=CCC/C(C)=C/CC/C(C)=C/COP(=O)([O-])OP(=O)([O-])[O-].[H]O[H]>>[H][C@@]12C[C@H](C(C)(C)O)CC[C@@]1(C)CCC=C2C.O=P([O-])([O-])OP(=O)([O-])O
Status: approved, chemically balanced.
Cross-references: MetaCyc RXN-10635; KEGG R09788

Enzymes curated in Swiss-Prot (1 proteins, 1 organisms):
- Zingiber zerumbet (Shampoo ginger) (Amomum zerumbet): ZSS2, Beta-eudesmol synthase (B1B1U4; experimental; PMID:18242187)

Literature: PMID:18242187
